MNXR154392: R 3 Hydroxyacid Acyl CoA Synthetase C50

Reaction: (3R)-3-hydroxypentanoate + ATP + CoA = 3 Hydroxpypentoyl CoA + diphosphate + AMP
Not balanced or not checked.
Compounds:
- (3R)-3-hydroxypentanoate (MNXM1092465; chebi:138588), C5H9O3, charge -1, SMILES CC[C@@H](O)CC(=O)[O-]
- ATP (MNXM3; chebi:30616), C10H12N5O13P3, charge -4, SMILES NC1=NC=NC2=C1N=CN2[C@@H]1O[C@H](COP(=O)([O-])OP(=O)([O-])OP(=O)([O-])[O-])[C@@H](O)[C@H]1O
- CoA (MNXM727276; chebi:57287), C21H32N7O16P3S, charge -4, SMILES CC(C)(COP(=O)([O-])OP(=O)([O-])OC[C@H]1O[C@@H](N2C=NC3=C2N=CN=C3N)[C@H](O)[C@@H]1OP(=O)([O-])[O-])[C@@H](O)C(=O)NCCC(=O)NCCS
- 3 Hydroxpypentoyl CoA (MNXM1092466; biggM:R_3hptcoa)
- diphosphate (MNXM11; chebi:33019), HO7P2, charge -3, SMILES [H]OP(=O)([O-])OP(=O)([O-])[O-]
- AMP (MNXM728294; chebi:456215), C10H12N5O7P, charge -2, SMILES NC1=NC=NC2=C1N=CN2[C@@H]1O[C@H](COP(=O)([O-])[O-])[C@@H](O)[C@H]1O

The same reaction in each source database:
- BiGG ACSPHAC50 (R 3 Hydroxyacid Acyl CoA Synthetase C50): AMP C10H12N5O7P + Diphosphate + 3 Hydroxpypentoyl CoA = ATP C10H12N5O13P3 + Coenzyme A + 3 Hydroxypentanoic acid
